Trpv4
Organism: Mus musculus
Protein name: Transient receptor potential cation channel subfamily V member 4

Ligands in cell-cell communication lists:
1. Cdh1 (Cadherin-1): listed by NicheNet v1; predicted
2. Linoleic acid: listed by MEBOCOST; metabolite receptor; PMID 25061872